Linkage-specific deubiquitylation by OTUD5 defines an embryonic pathway intolerant to genomic variation
Linkage-specific deubiquitylation by OTUD5 defines an embryonic pathway intolerant to genomic variation. David B. Beck, et al. Sci Adv. 2021 Jan;7(4):eabe2116. PMC7817106, F7

Model of how linkage-specific ubiquitin chain editing by OTUD5 controls development and is mis-regulated in disease. During normal early embryogenesis, OTUD5 uses its K48 linkage–specific deubiquitylation activity to target and stabilize several key chromatin regulators to coordinate chromatin remodeling events at CNS precursor and neural crest enhancers. This allows binding of lineage-promoting transcription factors (TF) to drive transcriptional networks required for neuroectodermal cell fate commitment. Hypomorphic patient mutations in OTUD5 result in dysregulation of this pathway and lead to a previously unrecognized multiple congenital anomaly disorder we name LINKED syndrome.

Text mining of the figure suggests these Homo sapiens genes: SOX2, HDAC2, SOX10, ADA
